C1c-C4a:S2a-*:C1b+O1a-C1b+O4a
KEGG reaction class RC03312 (atom-type changes at the reaction centre, the different atoms and the matched atoms)

## Substrate-product pairs
  3-Oxopropionyl-CoA / 3-Hydroxy-3-(methylthio)propanoyl-CoA

## Reactions
  3-Hydroxy-3-(methylthio)propanoyl-CoA <=> 3-Oxopropionyl-CoA + Methanethiol (R10946)
